MNXR194223: reaction in the MetaNetX namespace

Reaction: N-(9Z-octadecenoyl)-L-lysine (MNXM1114849) + H2O (WATER) = L-lysine (MNXM1364268) + (9Z)-octadecenoate (MNXM1364393)
Mass and charge balanced.
Compounds:
- N-(9Z-octadecenoyl)-L-lysine (MNXM1114849; chebi:149731), C24H46N2O3, charge 0, SMILES CCCCCCCC/C=C\CCCCCCCC(=O)N[C@@H](CCCC[NH3+])C(=O)[O-]
- H2O (WATER; mnx:WATER), H2O, charge 0, SMILES [H]O[H]
- L-lysine (MNXM1364268; chebi:32551), C6H15N2O2, charge 1, SMILES [NH3+]CCCC[C@H]([NH3+])C(=O)[O-]
- (9Z)-octadecenoate (MNXM1364393; chebi:30823), C18H33O2, charge -1, SMILES CCCCCCCC/C=C\CCCCCCCC(=O)[O-]

The same reaction in each source database:
- Rhea 64192: N-(9Z-octadecenoyl)-L-lysine + H2O = L-lysine + (9Z)-octadecenoate
